Phosphoglycolate phosphatase (gene PGP, UniProt A6NDG6, HMDBP04436, locus 16p13.3); also called PGP, PGPase

Organism: Homo sapiens
Type: enzyme
EC: 3.1.3.18, 3.1.3.48, 3.1.3.21
Location: Cytoplasmic
General function: Involved in catalytic activity
Domains: Hydrolase (PF00702)

Reactions:
reaction R01334 (experimental data)

Pathways:
Glyoxylate and dicarboxylate metabolism (map00630)

Associated metabolites:
Phosphoglycolic acid; Phosphate; Glycolic acid; Water

Gene Ontology:
Biological process: carbohydrate metabolic process; dephosphorylation
Function: hydrolase activity, acting on ester bonds; catalytic activity; hydrolase activity; phosphoric ester hydrolase activity; phosphatase activity
Molecular function: phosphoglycolate phosphatase activity
Process: metabolic process

References:
PMID 15616553, PMID 215071